Tiagabine Drug Metabolism Action Pathway (SMP0143339, PW145007)

Organism: Homo sapiens
Category: Drug Action

Compounds and other labels in the diagram:
Tiagabine